Left side:
- pyridoxal 5'-phosphate [pyridoxal 5'-phosphate(2−)]: CHEBI:597326; formula C8H8NO6P, charge -2; SMILES Cc1ncc(COP(=O)([O-])[O-])c(C=O)c1O
- D-alanine [D-alanine zwitterion]: CHEBI:57416; formula C3H7NO2, charge 0; SMILES C[C@@H]([NH3+])C(=O)[O-]
Right side:
- pyridoxamine 5'-phosphate [pyridoxamine 5'-phosphate(1−)]: CHEBI:58451; formula C8H12N2O5P, charge -1; SMILES Cc1ncc(COP(=O)([O-])[O-])c(C[NH3+])c1O
- pyruvate: CHEBI:15361; formula C3H3O3, charge -1; SMILES CC(=O)C(=O)[O-]
Reaction SMILES (left to right): [H]C(=O)C1=C(COP(=O)([O-])[O-])C=NC(C)=C1O.C[C@@H]([NH3+])C(=O)[O-]>>CC1=C(O)C(C[NH3+])=C(COP(=O)([O-])[O-])C=N1.CC(=O)C(=O)[O-]
Status: approved, chemically balanced.

These participants make up RHEA:28562: pyridoxal 5'-phosphate + D-alanine = pyridoxamine 5'-phosphate + pyruvate
Cross-references: KEGG R01147; EcoCyc RXN0-5240; MetaCyc RXN0-5240
